ModelSEED model template for mycobacteria. Each reaction is followed by the functional roles that bring it into a model.

H2O + PPi => 2 Phosphate + H+ (rxn00001; conditional)
  requires: Inorganic pyrophospatase PpaX OR Manganese-dependent inorganic pyrophosphatase (EC 3.6.1.1) OR Inorganic pyrophosphatase (EC 3.6.1.1)
NADPH + O2 + 2 N-(omega)-Hydroxyarginine <=> NADP + 5 H+ + 2 Citrulline + 2 NO (rxn00082; conditional)
  requires: Nitric oxide synthase oxygenase (EC 1.-.-.-)
D-glucose-6-phosphate <=> D-fructose-6-phosphate (rxn00558; conditional)
  requires: Glucose-6-phosphate isomerase, archaeal II (EC 5.3.1.9) OR Glucose-6-phosphate isomerase (EC 5.3.1.9)
ATP + Sedoheptulose7-phosphate <=> ADP + H+ + Sedoheptulose 1,7-bisphosphate (rxn01343; conditional)
  requires: 6-phosphofructokinase (EC 2.7.1.11)
Succinylbenzoyl-CoA => CoA + 1-4-Dihydroxy-2-naphthoate (rxn02898; conditional)
  requires: Naphthoate synthase (EC 4.1.3.36)
4a-Hydroxytetrahydrobiopterin <=> H2O + Dihydrobiopterin (rxn03236; conditional)
  requires: Pterin-4-alpha-carbinolamine dehydratase (EC 4.2.1.96)
NAD + Homoisocitrate <=> NADH + H+ + Oxaloglutarate (rxn03324; conditional)
  requires: Homoisocitrate dehydrogenase (EC 1.1.1.87) OR homoisocitrate dehydrogenase (EC 1.1.1.87)
H+ + Oxaloglutarate => CO2 + 2-Oxoadipate (rxn01420; conditional)
  requires: Homoisocitrate dehydrogenase (EC 1.1.1.87) OR homoisocitrate dehydrogenase (EC 1.1.1.87)
L-2-Aminoadipate => N2-Acetyl-L-aminoadipate (rxn04656; conditional)
  requires: Lysine biosynthesis protein LysX
ATP + N2-Acetyl-L-aminoadipate <=> ADP + N2-Acetyl-L-aminoadipyl-delta-phosphate (rxn04657; conditional)
  requires: Acetylaminoadipate kinase (EC 2.7.2.-)
NADPH + H+ + N2-Acetyl-L-aminoadipyl-delta-phosphate => NADP + Phosphate + N2-Acetyl-L-aminoadipate semialdehyde (rxn04658; conditional)
  requires: N-acetyl-gamma-aminoadipyl-phosphate reductase (EC 1.2.1.-)
L-Glutamate + N2-Acetyl-L-aminoadipate semialdehyde <=> 2-Oxoglutarate + N2-Acetyl-L-lysine (rxn04659; conditional)
  requires: N-acetyl-lysine aminotransferase (EC 2.6.1.-)
H2O + N2-Acetyl-L-lysine <=> Acetate + L-Lysine (rxn04660; conditional)
  requires: N-acetyl-lysine deacetylase (EC 3.5.1.-)
L-Lysine [inside] + H+ [outside] <=> L-Lysine [outside] + H+ [inside] (rxn05305; conditional)
  requires: Transporter, LysE family
Isopentenyldiphosphate + Geranylgeranyl diphosphate => PPi + pendp (rxn05287; conditional)
  requires: Octaprenyl diphosphate synthase (EC 2.5.1.90) OR Solanesyl diphosphate synthase (EC 2.5.1.11) OR Heptaprenyl diphosphate synthase component II (EC 2.5.1.30) OR Heptaprenyl diphosphate synthase component I (EC 2.5.1.30)
Isopentenyldiphosphate + pendp => PPi + all-trans-Hexaprenyl diphosphate (rxn03892; conditional)
  requires: Octaprenyl diphosphate synthase (EC 2.5.1.90) OR Solanesyl diphosphate synthase (EC 2.5.1.11) OR Heptaprenyl diphosphate synthase component II (EC 2.5.1.30) OR Heptaprenyl diphosphate synthase component I (EC 2.5.1.30)
Isopentenyldiphosphate + all-trans-Hexaprenyl diphosphate => PPi + all-trans-Heptaprenyl diphosphate (rxn03891; conditional)
  requires: Octaprenyl diphosphate synthase (EC 2.5.1.90) OR Solanesyl diphosphate synthase (EC 2.5.1.11) OR (Heptaprenyl diphosphate synthase component I (EC 2.5.1.30) AND Heptaprenyl diphosphate synthase component II (EC 2.5.1.30))
NADH + 2-C-methyl-D-erythritol2-4-cyclodiphosphate => H2O + NAD + 1-Hydroxy-2-methyl-2-butenyl 4-diphosphate (rxn05293; conditional)
  requires: 1-hydroxy-2-methyl-2-(E)-butenyl 4-diphosphate synthase (EC 1.17.7.1)
2-Methylbutyryl-CoA + ACP <=> CoA + H+ + 2-methylbutyryl-ACP (rxn05358; conditional)
  requires: Malonyl CoA-acyl carrier protein transacylase (EC 2.3.1.39)
Malonyl-acyl-carrierprotein- + 2-methylbutyryl-ACP => CO2 + ACP + 4-methyl-3-oxo-hexanoyl-ACP (rxn05359; conditional)
  requires: 3-oxoacyl-[acyl-carrier-protein] synthase, KASII (EC 2.3.1.41) AND 3-oxoacyl-[acyl-carrier-protein] synthase, KASIII (EC 2.3.1.41)
NADPH + H+ + 4-methyl-3-oxo-hexanoyl-ACP <=> NADP + 4-methyl-3-hydroxy-hexanoyl-ACP (rxn05360; conditional)
  requires: 3-oxoacyl-[acyl-carrier protein] reductase (EC 1.1.1.100)
Malonyl-acyl-carrierprotein- + 4-methyl-hexanoyl-ACP => CO2 + ACP + 6-methyl-3-oxo-octanoyl-ACP (rxn05363; conditional)
  requires: 3-oxoacyl-[acyl-carrier-protein] synthase, KASII (EC 2.3.1.41) AND 3-oxoacyl-[acyl-carrier-protein] synthase, KASIII (EC 2.3.1.41)
NADPH + H+ + 6-methyl-3-oxo-octanoyl-ACP <=> NADP + 6-methyl-3-hydroxy-octanoyl-ACP (rxn05364; conditional)
  requires: 3-oxoacyl-[acyl-carrier protein] reductase (EC 1.1.1.100)
Malonyl-acyl-carrierprotein- + 6-methyl-octanoyl-ACP => CO2 + ACP + 8-methyl-3-oxo-decanoyl-ACP (rxn05367; conditional)
  requires: 3-oxoacyl-[acyl-carrier-protein] synthase, KASII (EC 2.3.1.41) AND 3-oxoacyl-[acyl-carrier-protein] synthase, KASIII (EC 2.3.1.41)
NADPH + H+ + 8-methyl-3-oxo-decanoyl-ACP <=> NADP + 8-methyl-3-hydroxy-decanoyl-ACP (rxn05368; conditional)
  requires: 3-oxoacyl-[acyl-carrier protein] reductase (EC 1.1.1.100)
Malonyl-acyl-carrierprotein- + 8-methyl-decanoyl-ACP => CO2 + ACP + 10-methyl-3-oxo-dodecanoyl-ACP (rxn05371; conditional)
  requires: 3-oxoacyl-[acyl-carrier-protein] synthase, KASII (EC 2.3.1.41) AND 3-oxoacyl-[acyl-carrier-protein] synthase, KASIII (EC 2.3.1.41)
NADPH + H+ + 10-methyl-3-oxo-dodecanoyl-ACP <=> NADP + 10-methyl-3-hydroxy-dodecanoyl-ACP (rxn05372; conditional)
  requires: 3-oxoacyl-[acyl-carrier protein] reductase (EC 1.1.1.100)
Malonyl-acyl-carrierprotein- + 10-methyl-dodecanoyl-ACP => CO2 + ACP + 12-methyl-3-oxo-tetra-decanoyl-ACP (rxn05375; conditional)
  requires: 3-oxoacyl-[acyl-carrier-protein] synthase, KASII (EC 2.3.1.41) AND 3-oxoacyl-[acyl-carrier-protein] synthase, KASIII (EC 2.3.1.41)
NADPH + H+ + 12-methyl-3-oxo-tetra-decanoyl-ACP <=> NADP + 12-methyl-3-hydroxy-tetra-decanoyl-ACP (rxn05376; conditional)
  requires: 3-oxoacyl-[acyl-carrier protein] reductase (EC 1.1.1.100)
Malonyl-acyl-carrierprotein- + 12-methyl-tetra-decanoyl-ACP => CO2 + ACP + 14-methyl-3-oxo-hexa-decanoyl-ACP (rxn05379; conditional)
  requires: 3-oxoacyl-[acyl-carrier-protein] synthase, KASII (EC 2.3.1.41) AND 3-oxoacyl-[acyl-carrier-protein] synthase, KASIII (EC 2.3.1.41)
NADPH + H+ + 14-methyl-3-oxo-hexa-decanoyl-ACP <=> NADP + 14-methyl-3-hydroxy-hexa-decanoyl-ACP (rxn05380; conditional)
  requires: 3-oxoacyl-[acyl-carrier protein] reductase (EC 1.1.1.100)
Isovaleryl-CoA + ACP <=> CoA + H+ + isovaleryl-ACP (rxn05383; conditional)
  requires: Malonyl CoA-acyl carrier protein transacylase (EC 2.3.1.39)
Malonyl-acyl-carrierprotein- + isovaleryl-ACP => CO2 + ACP + 5-methyl-3-oxo-hexanoyl-ACP (rxn05384; conditional)
  requires: 3-oxoacyl-[acyl-carrier-protein] synthase, KASII (EC 2.3.1.41) AND 3-oxoacyl-[acyl-carrier-protein] synthase, KASIII (EC 2.3.1.41)
NADPH + H+ + 5-methyl-3-oxo-hexanoyl-ACP <=> NADP + 5-methyl-3-hydroxy-hexanoyl-ACP (rxn05385; conditional)
  requires: 3-oxoacyl-[acyl-carrier protein] reductase (EC 1.1.1.100)
Malonyl-acyl-carrierprotein- + 5-methyl-hexanoyl-ACP => CO2 + ACP + 7-methyl-3-oxo-octanoyl-ACP (rxn05388; conditional)
  requires: 3-oxoacyl-[acyl-carrier-protein] synthase, KASII (EC 2.3.1.41) AND 3-oxoacyl-[acyl-carrier-protein] synthase, KASIII (EC 2.3.1.41)
NADPH + H+ + 7-methyl-3-oxo-octanoyl-ACP <=> NADP + 7-methyl-3-hydroxy-octanoyl-ACP (rxn05389; conditional)
  requires: 3-oxoacyl-[acyl-carrier protein] reductase (EC 1.1.1.100)
Malonyl-acyl-carrierprotein- + 7-methyl-octanoyl-ACP => CO2 + ACP + 9-methyl-3-oxo-decanoyl-ACP (rxn05392; conditional)
  requires: 3-oxoacyl-[acyl-carrier-protein] synthase, KASII (EC 2.3.1.41) AND 3-oxoacyl-[acyl-carrier-protein] synthase, KASIII (EC 2.3.1.41)
NADPH + H+ + 9-methyl-3-oxo-decanoyl-ACP <=> NADP + 9-methyl-3-hydroxy-decanoyl-ACP (rxn05393; conditional)
  requires: 3-oxoacyl-[acyl-carrier protein] reductase (EC 1.1.1.100)
Malonyl-acyl-carrierprotein- + 9-methyl-decanoyl-ACP => CO2 + ACP + 11-methyl-3-oxo-dodecanoyl-ACP (rxn05396; conditional)
  requires: 3-oxoacyl-[acyl-carrier-protein] synthase, KASII (EC 2.3.1.41) AND 3-oxoacyl-[acyl-carrier-protein] synthase, KASIII (EC 2.3.1.41)
NADPH + H+ + 11-methyl-3-oxo-dodecanoyl-ACP <=> NADP + 11-methyl-3-hydroxy-dodecanoyl-ACP (rxn05397; conditional)
  requires: 3-oxoacyl-[acyl-carrier protein] reductase (EC 1.1.1.100)
Malonyl-acyl-carrierprotein- + 11-methyl-dodecanoyl-ACP => CO2 + ACP + 13-methyl-3-oxo-tetra-decanoyl-ACP (rxn05400; conditional)
  requires: 3-oxoacyl-[acyl-carrier-protein] synthase, KASII (EC 2.3.1.41) AND 3-oxoacyl-[acyl-carrier-protein] synthase, KASIII (EC 2.3.1.41)
NADPH + H+ + 13-methyl-3-oxo-tetra-decanoyl-ACP <=> NADP + 13-methyl-3-hydroxy-tetra-decanoyl-ACP (rxn05401; conditional)
  requires: 3-oxoacyl-[acyl-carrier protein] reductase (EC 1.1.1.100)
Malonyl-acyl-carrierprotein- + 13-methyl-tetra-decanoyl-ACP => CO2 + ACP + 15-methyl-3-oxo-hexa-decanoyl-ACP (rxn05404; conditional)
  requires: 3-oxoacyl-[acyl-carrier-protein] synthase, KASII (EC 2.3.1.41) AND 3-oxoacyl-[acyl-carrier-protein] synthase, KASIII (EC 2.3.1.41)
NADPH + H+ + 15-methyl-3-oxo-hexa-decanoyl-ACP <=> NADP + 15-methyl-3-hydroxy-hexa-decanoyl-ACP (rxn05405; conditional)
  requires: 3-oxoacyl-[acyl-carrier protein] reductase (EC 1.1.1.100)
Isobutyryl-CoA + ACP <=> CoA + H+ + isobutyryl-ACP (rxn05408; conditional)
  requires: Malonyl CoA-acyl carrier protein transacylase (EC 2.3.1.39)
Malonyl-acyl-carrierprotein- + isobutyryl-ACP => CO2 + ACP + 4-methyl-3-oxo-pentanoyl-ACP (rxn05409; conditional)
  requires: 3-oxoacyl-[acyl-carrier-protein] synthase, KASII (EC 2.3.1.41) AND 3-oxoacyl-[acyl-carrier-protein] synthase, KASIII (EC 2.3.1.41)
NADPH + H+ + 4-methyl-3-oxo-pentanoyl-ACP <=> NADP + 4-methyl-3-hydroxy-pentanoyl-ACP (rxn05410; conditional)
  requires: 3-oxoacyl-[acyl-carrier protein] reductase (EC 1.1.1.100)
Malonyl-acyl-carrierprotein- + 4-methyl-pentanoyl-ACP => CO2 + ACP + 6-methyl-3-oxo-heptanoyl-ACP (rxn05413; conditional)
  requires: 3-oxoacyl-[acyl-carrier-protein] synthase, KASII (EC 2.3.1.41) AND 3-oxoacyl-[acyl-carrier-protein] synthase, KASIII (EC 2.3.1.41)
NADPH + H+ + 6-methyl-3-oxo-heptanoyl-ACP <=> NADP + 6-methyl-3-hydroxy-heptanoyl-ACP (rxn05414; conditional)
  requires: 3-oxoacyl-[acyl-carrier protein] reductase (EC 1.1.1.100)
Malonyl-acyl-carrierprotein- + 6-methyl-heptanoyl-ACP => CO2 + ACP + 8-methyl-3-oxo-nonanoyl-ACP (rxn05417; conditional)
  requires: 3-oxoacyl-[acyl-carrier-protein] synthase, KASII (EC 2.3.1.41) AND 3-oxoacyl-[acyl-carrier-protein] synthase, KASIII (EC 2.3.1.41)
NADPH + H+ + 8-methyl-3-oxo-nonanoyl-ACP <=> NADP + 8-methyl-3-hydroxy-nonanoyl-ACP (rxn05418; conditional)
  requires: 3-oxoacyl-[acyl-carrier protein] reductase (EC 1.1.1.100)
Malonyl-acyl-carrierprotein- + 8-methyl-nonanoyl-ACP => CO2 + ACP + 10-methyl-3-oxo-undecanoyl-ACP (rxn05421; conditional)
  requires: 3-oxoacyl-[acyl-carrier-protein] synthase, KASII (EC 2.3.1.41) AND 3-oxoacyl-[acyl-carrier-protein] synthase, KASIII (EC 2.3.1.41)
NADPH + H+ + 10-methyl-3-oxo-undecanoyl-ACP <=> NADP + 10-methyl-3-hydroxy-undecanoyl-ACP (rxn05422; conditional)
  requires: 3-oxoacyl-[acyl-carrier protein] reductase (EC 1.1.1.100)
Malonyl-acyl-carrierprotein- + 10-methyl-undecanoyl-ACP => CO2 + ACP + 12-methyl-3-oxo-tridecanoyl-ACP (rxn05425; conditional)
  requires: 3-oxoacyl-[acyl-carrier-protein] synthase, KASII (EC 2.3.1.41) AND 3-oxoacyl-[acyl-carrier-protein] synthase, KASIII (EC 2.3.1.41)
NADPH + H+ + 12-methyl-3-oxo-tridecanoyl-ACP <=> NADP + 12-methyl-3-hydroxy-tridecanoyl-ACP (rxn05426; conditional)
  requires: 3-oxoacyl-[acyl-carrier protein] reductase (EC 1.1.1.100)
Malonyl-acyl-carrierprotein- + 12-methyl-tridecanoyl-ACP => CO2 + ACP + 14-methyl-3-oxo-pentadecanoyl-ACP (rxn05429; conditional)
  requires: 3-oxoacyl-[acyl-carrier-protein] synthase, KASII (EC 2.3.1.41) AND 3-oxoacyl-[acyl-carrier-protein] synthase, KASIII (EC 2.3.1.41)
NADPH + H+ + 14-methyl-3-oxo-pentadecanoyl-ACP <=> NADP + 14-methyl-3-hydroxy-pentadecanoyl-ACP (rxn05430; conditional)
  requires: 3-oxoacyl-[acyl-carrier protein] reductase (EC 1.1.1.100)
CoA + 2 H+ + 12-methyl-tetra-decanoyl-ACP <=> fa4coa + ACP (rxn05451; conditional)
  requires: Malonyl CoA-acyl carrier protein transacylase (EC 2.3.1.39)
fa4coa + 1-anteisopentadecanoyl-sn-glycerol 3-phosphate => CoA + H+ + 1,2-dianteisopentadecanoyl-sn-glycerol 3-phosphate (rxn10218; conditional)
  requires: 1-acyl-sn-glycerol-3-phosphate acyltransferase (EC 2.3.1.51)
CTP + 1,2-dianteisopentadecanoyl-sn-glycerol 3-phosphate <=> PPi + CDP-1,2-dianteisopentadecanoylglycerol (rxn10224; conditional)
  requires: Phosphatidate cytidylyltransferase (EC 2.7.7.41)
L-Serine + CDP-1,2-dianteisopentadecanoylglycerol => CMP + 2 H+ + Dianteisopentadecanoylphosphatidylserine (rxn10230; conditional)
  requires: CDP-diacylglycerol--serine O-phosphatidyltransferase (EC 2.7.8.8)
CoA + 2 H+ + 14-methyl-hexa-decanoyl-ACP <=> fa12coa + ACP (rxn05452; conditional)
  requires: Malonyl CoA-acyl carrier protein transacylase (EC 2.3.1.39)
fa12coa + 1-anteisoheptadecanoyl-sn-glycerol 3-phosphate => CoA + H+ + 1,2-dianteisoheptadecanoyl-sn-glycerol 3-phosphate (rxn10215; conditional)
  requires: 1-acyl-sn-glycerol-3-phosphate acyltransferase (EC 2.3.1.51)
CTP + 1,2-dianteisoheptadecanoyl-sn-glycerol 3-phosphate <=> PPi + CDP-1,2-dianteisoheptadecanoylglycerol (rxn10221; conditional)
  requires: Phosphatidate cytidylyltransferase (EC 2.7.7.41)
L-Serine + CDP-1,2-dianteisoheptadecanoylglycerol => CMP + 2 H+ + Dianteisoheptadecanoylphosphatidylserine (rxn10227; conditional)
  requires: CDP-diacylglycerol--serine O-phosphatidyltransferase (EC 2.7.8.8)
CoA + 2 H+ + 13-methyl-tetra-decanoyl-ACP <=> fa3coa + ACP (rxn05453; conditional)
  requires: Malonyl CoA-acyl carrier protein transacylase (EC 2.3.1.39)
fa3coa + 1-isopentadecanoyl-sn-glycerol 3-phosphate => CoA + H+ + 1,2-diisopentadecanoyl-sn-glycerol 3-phosphate (rxn10217; conditional)
  requires: 1-acyl-sn-glycerol-3-phosphate acyltransferase (EC 2.3.1.51)
CTP + 1,2-diisopentadecanoyl-sn-glycerol 3-phosphate <=> PPi + CDP-1,2-diisopentadecanoylglycerol (rxn10223; conditional)
  requires: Phosphatidate cytidylyltransferase (EC 2.7.7.41)
L-Serine + CDP-1,2-diisopentadecanoylglycerol => CMP + 2 H+ + Diisopentadecanoylphosphatidylserine (rxn10229; conditional)
  requires: CDP-diacylglycerol--serine O-phosphatidyltransferase (EC 2.7.8.8)
CoA + 2 H+ + 15-methyl-hexa-decanoyl-ACP <=> fa11coa + ACP (rxn05454; conditional)
  requires: Malonyl CoA-acyl carrier protein transacylase (EC 2.3.1.39)
fa11coa + 1-isoheptadecanoyl-sn-glycerol 3-phosphate => CoA + H+ + 1,2-diisoheptadecanoyl-sn-glycerol 3-phosphate (rxn10214; conditional)
  requires: 1-acyl-sn-glycerol-3-phosphate acyltransferase (EC 2.3.1.51)
CTP + 1,2-diisoheptadecanoyl-sn-glycerol 3-phosphate <=> PPi + CDP-1,2-diisoheptadecanoylglycerol (rxn10220; conditional)
  requires: Phosphatidate cytidylyltransferase (EC 2.7.7.41)
L-Serine + CDP-1,2-diisoheptadecanoylglycerol => CMP + 2 H+ + Diisoheptadecanoylphosphatidylserine (rxn10226; conditional)
  requires: CDP-diacylglycerol--serine O-phosphatidyltransferase (EC 2.7.8.8)
CoA + 2 H+ + 12-methyl-tridecanoyl-ACP <=> fa1coa + ACP (rxn05455; conditional)
  requires: Malonyl CoA-acyl carrier protein transacylase (EC 2.3.1.39)
fa1coa + 1-isotetradecanoyl-sn-glycerol 3-phosphate => CoA + H+ + 1,2-diisotetradecanoyl-sn-glycerol 3-phosphate (rxn10216; conditional)
  requires: 1-acyl-sn-glycerol-3-phosphate acyltransferase (EC 2.3.1.51)
CTP + 1,2-diisotetradecanoyl-sn-glycerol 3-phosphate <=> PPi + CDP-1,2-diisotetradecanoylglycerol (rxn10222; conditional)
  requires: Phosphatidate cytidylyltransferase (EC 2.7.7.41)
L-Serine + CDP-1,2-diisotetradecanoylglycerol => CMP + 2 H+ + Diisotetradecanoylphosphatidylserine (rxn10228; conditional)
  requires: CDP-diacylglycerol--serine O-phosphatidyltransferase (EC 2.7.8.8)
CoA + 2 H+ + 14-methyl-pentadecanoyl-ACP <=> fa6coa + ACP (rxn05456; conditional)
  requires: Malonyl CoA-acyl carrier protein transacylase (EC 2.3.1.39)
fa6coa + 1-isohexadecanoyl-sn-glycerol 3-phosphate => CoA + H+ + 1,2-diisohexadecanoyl-sn-glycerol 3-phosphate (rxn10219; conditional)
  requires: 1-acyl-sn-glycerol-3-phosphate acyltransferase (EC 2.3.1.51)
CTP + 1,2-diisohexadecanoyl-sn-glycerol 3-phosphate <=> PPi + CDP-1,2-diisohexadecanoylglycerol (rxn10225; conditional)
  requires: Phosphatidate cytidylyltransferase (EC 2.7.7.41)
L-Serine + CDP-1,2-diisohexadecanoylglycerol => CMP + 2 H+ + Diisohexadecanoylphosphatidylserine (rxn10231; conditional)
  requires: CDP-diacylglycerol--serine O-phosphatidyltransferase (EC 2.7.8.8)
CoA + Myristoyl-ACP <=> Myristoyl-CoA + ACP (rxn05457; conditional)
  requires: Malonyl CoA-acyl carrier protein transacylase (EC 2.3.1.39)
H+ + Myristoyl-CoA + 1-tetradecanoyl-sn-glycerol 3-phosphate => CoA + 1,2-ditetradecanoyl-sn-glycerol 3-phosphate (rxn10212; conditional)
  requires: 1-acyl-sn-glycerol-3-phosphate acyltransferase (EC 2.3.1.51)
CTP + 1,2-ditetradecanoyl-sn-glycerol 3-phosphate <=> PPi + CDP-1,2-ditetradecanoylglycerol (rxn08307; conditional)
  requires: Phosphatidate cytidylyltransferase (EC 2.7.7.41)
Glycerol-3-phosphate + CDP-1,2-ditetradecanoylglycerol <=> CMP + Phosphatidylglycerophosphate ditetradecanoyl (rxn09109; conditional)
  requires: CDP-diacylglycerol--glycerol-3-phosphate 3-phosphatidyltransferase (EC 2.7.8.5)
CoA + H+ + Octodecanoyl-ACP <=> strcoa + ACP (rxn05459; conditional)
  requires: Malonyl CoA-acyl carrier protein transacylase (EC 2.3.1.39)
H+ + strcoa + 1-octadecanoyl-sn-glycerol 3-phosphate => CoA + 1,2-dioctadecanoyl-sn-glycerol 3-phosphate (rxn10213; conditional)
  requires: 1-acyl-sn-glycerol-3-phosphate acyltransferase (EC 2.3.1.51)
CTP + 1,2-dioctadecanoyl-sn-glycerol 3-phosphate <=> PPi + CDP-1,2-dioctadecanoylglycerol (rxn08311; conditional)
  requires: Phosphatidate cytidylyltransferase (EC 2.7.7.41)
Glycerol-3-phosphate + CDP-1,2-dioctadecanoylglycerol <=> CMP + Phosphatidylglycerophosphate dioctadecanoyl (rxn09113; conditional)
  requires: CDP-diacylglycerol--glycerol-3-phosphate 3-phosphatidyltransferase (EC 2.7.8.5)
hexadecanoyl-acp + Malonyl-acyl-carrierprotein- => CO2 + ACP + 3-Oxooctodecanoyl-ACP (rxn05460; conditional)
  requires: 3-oxoacyl-[acyl-carrier-protein] synthase, KASII (EC 2.3.1.41) AND 3-oxoacyl-[acyl-carrier-protein] synthase, KASIII (EC 2.3.1.41)
NADPH + H+ + 3-Oxooctodecanoyl-ACP <=> NADP + 3-Hydroxyoctodecanoyl-ACP (rxn05461; conditional)
  requires: 3-oxoacyl-[acyl-carrier protein] reductase (EC 1.1.1.100)
Phosphoenolpyruvate [inside] + D-Mannitol [outside] <=> Pyruvate [inside] + D-mannitol, 1-(dihydrogenphosphate) [inside] (rxn05617; conditional)
  requires: PTS system, mannitol-specific IIC component (EC 2.7.1.69) AND PTS system, mannitol-specific IIB component (EC 2.7.1.69) AND Phosphoenolpyruvate-protein phosphotransferase of PTS system (EC 2.7.3.9) AND Phosphocarrier protein of PTS system AND PTS system, mannitol-specific IIA component (EC 2.7.1.69)
H2O + Cystathionine => NH3 + Pyruvate + Homocysteine (rxn00950; conditional)
  requires: Cystathionine beta-lyase (EC 4.4.1.8) OR Cystathionine beta-lyase, type II (EC 4.4.1.8)
L-Lactate + Menaquinone 8 => Pyruvate + Menaquinol 8 (rxn08793; conditional)
  requires: L-lactate dehydrogenase (EC 1.1.1.27)
Fumarate + Menaquinol 8 <=> Succinate + Menaquinone 8 (rxn08527; conditional)
  requires: Succinate dehydrogenase flavoprotein subunit (EC 1.3.99.1) OR (Fumarate reductase flavoprotein subunit (EC 1.3.99.1) AND Fumarate reductase subunit D AND Succinate dehydrogenase hydrophobic membrane anchor protein AND Succinate dehydrogenase cytochrome b558 subunit AND Succinate dehydrogenase cytochrome b-556 subunit AND Fumarate reductase subunit C) OR (Succinate dehydrogenase flavoprotein subunit (EC 1.3.99.1) AND Succinate dehydrogenase iron-sulfur protein (EC 1.3.99.1))
H+ + Dodecanoyl-ACP + 1-dodecanoyl-sn-glycerol 3-phosphate => ACP + 1,2-didodecanoyl-sn-glycerol 3-phosphate (rxn08083; conditional)
  requires: 1-acyl-sn-glycerol-3-phosphate acyltransferase (EC 2.3.1.51)
CTP + 1,2-didodecanoyl-sn-glycerol 3-phosphate <=> PPi + CDP-1,2-didodecanoylglycerol (rxn08306; conditional)
  requires: Phosphatidate cytidylyltransferase (EC 2.7.7.41)
Glycerol-3-phosphate + CDP-1,2-didodecanoylglycerol <=> CMP + Phosphatidylglycerophosphate didodecanoyl (rxn09108; conditional)
  requires: CDP-diacylglycerol--glycerol-3-phosphate 3-phosphatidyltransferase (EC 2.7.8.5)
H+ + Myristoyl-ACP + 1-tetradecanoyl-sn-glycerol 3-phosphate => ACP + 1,2-ditetradecanoyl-sn-glycerol 3-phosphate (rxn08084; conditional)
  requires: 1-acyl-sn-glycerol-3-phosphate acyltransferase (EC 2.3.1.51)
H+ + Tetradecenoyl-ACP + 1-tetradec-7-enoyl-sn-glycerol 3-phosphate => ACP + 1,2-ditetradec-7-enoyl-sn-glycerol 3-phosphate (rxn08085; conditional)
  requires: 1-acyl-sn-glycerol-3-phosphate acyltransferase (EC 2.3.1.51)
CTP + 1,2-ditetradec-7-enoyl-sn-glycerol 3-phosphate <=> PPi + CDP-1,2-ditetradec-7-enoylglycerol (rxn08308; conditional)
  requires: Phosphatidate cytidylyltransferase (EC 2.7.7.41)
Glycerol-3-phosphate + CDP-1,2-ditetradec-7-enoylglycerol <=> CMP + Phosphatidylglycerophosphate ditetradec-7-enoyl (rxn09110; conditional)
  requires: CDP-diacylglycerol--glycerol-3-phosphate 3-phosphatidyltransferase (EC 2.7.8.5)
H+ + Palmitoyl-ACP + 1-hexadecanoyl-sn-glycerol 3-phosphate => ACP + 1,2-dihexadecanoyl-sn-glycerol 3-phosphate (rxn08086; conditional)
  requires: 1-acyl-sn-glycerol-3-phosphate acyltransferase (EC 2.3.1.51)
CTP + 1,2-dihexadecanoyl-sn-glycerol 3-phosphate <=> PPi + CDP-1,2-dihexadecanoylglycerol (rxn08309; conditional)
  requires: Phosphatidate cytidylyltransferase (EC 2.7.7.41)
Glycerol-3-phosphate + CDP-1,2-dihexadecanoylglycerol <=> CMP + Phosphatidylglycerophosphate dihexadecanoyl (rxn09111; conditional)
  requires: CDP-diacylglycerol--glycerol-3-phosphate 3-phosphatidyltransferase (EC 2.7.8.5)
H+ + Hexadecenoyl-ACP + 1-hexadec-9-enoyl-sn-glycerol 3-phosphate => ACP + 1,2-dihexadec-9-enoyl-sn-glycerol 3-phosphate (rxn08087; conditional)
  requires: 1-acyl-sn-glycerol-3-phosphate acyltransferase (EC 2.3.1.51)
CTP + 1,2-dihexadec-9-enoyl-sn-glycerol 3-phosphate <=> PPi + CDP-1,2-dihexadec-9-enoylglycerol (rxn08310; conditional)
  requires: Phosphatidate cytidylyltransferase (EC 2.7.7.41)
Glycerol-3-phosphate + CDP-1,2-dihexadec-9-enoylglycerol <=> CMP + Phosphatidylglycerophosphate dihexadec-9-enoyl (rxn09112; conditional)
  requires: CDP-diacylglycerol--glycerol-3-phosphate 3-phosphatidyltransferase (EC 2.7.8.5)
2 H+ + Octadecanoyl-ACP + 1-octadecanoyl-sn-glycerol 3-phosphate => ACP + 1,2-dioctadecanoyl-sn-glycerol 3-phosphate (rxn08088; conditional)
  requires: 1-acyl-sn-glycerol-3-phosphate acyltransferase (EC 2.3.1.51)
H+ + Octadecenoyl-ACP + 1-octadec-11-enoyl-sn-glycerol 3-phosphate => ACP + 1,2-dioctadec-11-enoyl-sn-glycerol 3-phosphate (rxn08089; conditional)
  requires: 1-acyl-sn-glycerol-3-phosphate acyltransferase (EC 2.3.1.51)
CTP + 1,2-dioctadec-11-enoyl-sn-glycerol 3-phosphate <=> PPi + CDP-1,2-dioctadec-11-enoylglycerol (rxn08312; conditional)
  requires: Phosphatidate cytidylyltransferase (EC 2.7.7.41)
Glycerol-3-phosphate + CDP-1,2-dioctadec-11-enoylglycerol <=> CMP + Phosphatidylglycerophosphate dioctadec-11-enoyl (rxn09114; conditional)
  requires: CDP-diacylglycerol--glycerol-3-phosphate 3-phosphatidyltransferase (EC 2.7.8.5)
ADP-L-glycero-D-manno-heptose + heptosyl-kdo2-lipidA <=> ADP + H+ + heptosyl-heptosyl-kdo2-lipidA (rxn08711; conditional)
  requires: ADP-heptose--lipooligosaccharide heptosyltransferase II (EC 2.4.1.-)
L-Lactate + Ubiquinone-8 => Pyruvate + Ubiquinol-8 (rxn08792; conditional)
  requires: L-lactate dehydrogenase (EC 1.1.1.27)
Succinate + Ubiquinone-8 <=> Fumarate + Ubiquinol-8 (rxn09272; conditional)
  requires: Succinate dehydrogenase flavoprotein subunit (EC 1.3.99.1) OR (Fumarate reductase flavoprotein subunit (EC 1.3.99.1) AND Fumarate reductase subunit D AND Succinate dehydrogenase hydrophobic membrane anchor protein AND Succinate dehydrogenase cytochrome b558 subunit AND Succinate dehydrogenase cytochrome b-556 subunit AND Fumarate reductase subunit C) OR (Succinate dehydrogenase flavoprotein subunit (EC 1.3.99.1) AND Succinate dehydrogenase iron-sulfur protein (EC 1.3.99.1))
Fumarate + 2-Demethylmenaquinol 8 <=> Succinate + 2-Demethylmenaquinone 8 (rxn08528; conditional)
  requires: Succinate dehydrogenase flavoprotein subunit (EC 1.3.99.1) OR (Fumarate reductase flavoprotein subunit (EC 1.3.99.1) AND Fumarate reductase subunit D AND Succinate dehydrogenase hydrophobic membrane anchor protein AND Succinate dehydrogenase cytochrome b558 subunit AND Succinate dehydrogenase cytochrome b-556 subunit AND Fumarate reductase subunit C) OR (Succinate dehydrogenase flavoprotein subunit (EC 1.3.99.1) AND Succinate dehydrogenase iron-sulfur protein (EC 1.3.99.1))
Acetyl-CoA + dTDP-4-amino-4,6-dideoxy-D-glucose => CoA + H+ + dTDP-4-acetamido-4,6-dideoxy-D-galactose (rxn09289; conditional)
  requires: Lipopolysaccharide biosynthesis protein RffC
H2O2 + trdrd => 2 H2O + trdox (rxn09296; conditional)
  requires: Thioredoxin
dATP + GMP <=> GDP + dADP (rxn09562; conditional)
  requires: Guanylate kinase (EC 2.7.4.8)
3 H2O + Arabinan => 3 L-Arabinose (rxn09988; conditional)
  requires: Alpha-N-arabinofuranosidase (EC 3.2.1.55) OR Alpha-N-arabinofuranosidase 2 (EC 3.2.1.55)
H2O [inside] + ATP [inside] + L-Arabinose [outside] => ADP [inside] + Phosphate [inside] + H+ [inside] + L-Arabinose [inside] (rxn05173; conditional)
  requires: (Multiple sugar ABC transporter, substrate-binding protein AND Multiple sugar ABC transporter, membrane-spanning permease protein MsmF AND Multiple sugar ABC transporter, membrane-spanning permease protein MsmG) OR Multiple sugar ABC transporter, ATP-binding protein OR L-arabinose-binding periplasmic protein precursor AraF (TC 3.A.1.2.2) OR L-arabinose transport ATP-binding protein AraG (TC 3.A.1.2.2) OR (Alpha-arabinosides ABC transport system, permease protein AraN AND Alpha-arabinosides ABC transport system, permease protein 1 AND Alpha-arabinosides ABC transport system, permease protein 2) OR L-arabinose transport system permease protein (TC 3.A.1.2.2)
H+ [outside] + L-Arabinose [outside] <=> H+ [inside] + L-Arabinose [inside] (rxn05500; conditional)
  requires: Arabinose-proton symporter
AMP + Triphosphate <=> ADP + PPi (rxn10052; conditional)
  requires: Adenylate kinase (EC 2.7.4.3)
NAD + TTP <=> NADP + H+ + dTDP (rxn10060; conditional)
  requires: NAD kinase (EC 2.7.1.23)
FADH2 + Ubiquinone-8 => FAD + Ubiquinol-8 (rxn10126; conditional)
  requires: (Succinate dehydrogenase flavoprotein subunit (EC 1.3.99.1) AND Succinate dehydrogenase iron-sulfur protein (EC 1.3.99.1)) OR Succinate dehydrogenase cytochrome b-556 subunit OR Succinate dehydrogenase cytochrome b558 subunit OR Succinate dehydrogenase hydrophobic membrane anchor protein
Prenol-45n teichoic acid-glucose substituted + Peptidoglycan polymer (n-1 subunits) <=> H+ + Undecaprenylphosphate + glycerol teichoic acid (n=45), linked, glucose substituted (rxn10195; conditional)
  requires: Teichoic acid export ATP-binding protein TagH (EC 3.6.3.40) AND Teichoic acid translocation permease protein TagG
UDP-N-acetylglucosamine + Undecaprenylphosphate <=> UMP + Undecaprenyl diphospho N-acetyl-glucosamine (rxn08040; conditional)
  requires: Undecaprenyl-phosphate N-acetylglucosaminyl 1-phosphate transferase (EC 2.7.8.-)
UDP-N-acetyl-D-mannosamine + Undecaprenyl diphospho N-acetyl-glucosamine <=> UDP + H+ + N-Acetyl-beta-D-mannosaminyl-1,4-N-acetyl-D- glucosaminyldiphosphoundecaprenol (rxn03852; conditional)
  requires: N-acetylmannosaminyltransferase (EC 2.4.1.187)
45 CDPglycerol + N-Acetyl-beta-D-mannosaminyl-1,4-N-acetyl-D- glucosaminyldiphosphoundecaprenol <=> 45 CMP + 45 H+ + Prenol-45n teichoic acid (rxn10192; conditional)
  requires: CDP-glycerol:poly(glycerophosphate) glycerophosphotransferase (EC 2.7.8.12) AND CDP-glycerol: N-acetyl-beta-D-mannosaminyl-1,4-N-acetyl-D-glucosaminyldiphosphoundecaprenyl glycerophosphotransferase
Prenol-45n teichoic acid + Peptidoglycan polymer (n-1 subunits) <=> H+ + Undecaprenylphosphate + glycerol teichoic acid (n=45), linked, unsubstituted (rxn10194; conditional)
  requires: Teichoic acid export ATP-binding protein TagH (EC 3.6.3.40) AND Teichoic acid translocation permease protein TagG
Prenol-45n teichoic acid-alanine substituted + Peptidoglycan polymer (n-1 subunits) <=> H+ + Undecaprenylphosphate + glycerol teichoic acid (n=45), linked, D-ala substituted (rxn10196; conditional)
  requires: Teichoic acid export ATP-binding protein TagH (EC 3.6.3.40) AND Teichoic acid translocation permease protein TagG
Palmitoyl-CoA + 1-hexadecanoyl-sn-glycerol 3-phosphate => CoA + 1,2-dihexadecanoyl-sn-glycerol 3-phosphate (rxn10211; conditional)
  requires: 1-acyl-sn-glycerol-3-phosphate acyltransferase (EC 2.3.1.51)

The pathway above is Experimental Subsystems. (part 1 of 2)